RNA Polymerase I Transcription Initiation
Signed pathway graph from Reactome. Organism: Homo sapiens.

- Acetyl-CoA activates or gives rise to (+) Acetylated SL1
- KAT2B activates or gives rise to (+) Acetylated SL1
- SL1 is a complex of TAF1C, TAF1B, TAF1A
- SL1 activates or gives rise to (+) Acetylated SL1
- Acetylayed SL1:PhosUBF-1:rDNA promoter is a complex of TTF-I: rRNA Promoter: CSB: G9a Complex, Acetylated SL1, Phosphorylated UBF-1:rDNA promoter
- RNA Polymerase I Holoenzyme is a complex of POLR2H, POLR1D, POLR1C, POLR2K, POLR1B, UniProt:O95602 POLR1A
- Active RNA Polymerase I is a complex of RRN3, RNA Polymerase I Holoenzyme
- RNA Polymerase I Transcription Initiation complex is a complex of Acetylayed SL1:PhosUBF-1:rDNA promoter, Active RNA Polymerase I, TFIIH

Genes (11): KAT2B, POLR1A, POLR1B, POLR1C, POLR1D, POLR2H, POLR2K, RRN3, TAF1A, TAF1B, TAF1C